Relations of Homo sapiens RDH5 in Comparative Toxicogenomics Database, through Pathway Commons
Gene-to-gene relations here were derived automatically, often by joining two papers through a shared chemical. They need not mean that one gene acts on the other.

RDH5 has its expression controlled by INS [PMID 28628672]; PPARA [PMID 19710929]; TGFB1 [PMID 30165855].
RDH5 is affected by 17beta-estradiol [PMID 30165855]; 2,3,7,8-tetrachlorodibenzodioxine [PMID 20106945, 33956508]; 3-isobutyl-1-methyl-7H-xanthine [PMID 28628672]; 4,4'-sulfonyldiphenol [PMID 34186270]; N(alpha)-methyl-L-tryptophan [PMID 31054353]; Rosiglitazone [PMID 25572481]; benzo[a]pyrene [PMID 20106945, 21715664, 27901495]; cadmium atom [PMID 35301059]; cyclosporin A [PMID 20106945]; dexamethasone [PMID 25047013, 28628672]; indometacin [PMID 28628672]; nickel atom [PMID 25583101]; palbociclib [PMID 22869556]; pirinixic acid [PMID 19710929]; rotenone [PMID 29955902]; silicon dioxide [PMID 25895662]; sunitinib [PMID 31533062]; temozolomide [PMID 31758290]; valproic acid [PMID 29154799].